bacterial luciferase
Rhea reaction RHEA:17181

Enzyme classification: EC 1.14.14.3, bacterial luciferase
Equation: a long-chain fatty aldehyde + FMNH2 + O2 = a long-chain fatty acid + hnu + FMN + H2O + 2 H(+)
Left side:
- a long-chain fatty aldehyde [long-chain fatty aldehyde]: CHEBI:17176; formula CHOR, charge 0; SMILES *C=O
- FMNH2 [FMNH2(2−)]: CHEBI:57618; formula C17H21N4O9P, charge -2; SMILES Cc1cc2c(cc1C)N(C[C@H](O)[C@H](O)[C@H](O)COP(=O)([O-])[O-])c1[nH]c(=O)[nH]c(=O)c1N2
- O2 [dioxygen]: CHEBI:15379; formula O2, charge 0; SMILES O=O
Right side:
- a long-chain fatty acid [long-chain fatty acid anion]: CHEBI:57560; formula CO2R, charge -1; SMILES *C(=O)[O-]
- hnu [photon]: CHEBI:30212
- FMN [FMN(3−)]: CHEBI:58210; formula C17H18N4O9P, charge -3; SMILES Cc1cc2nc3c(=O)[n-]c(=O)nc-3n(C[C@H](O)[C@H](O)[C@H](O)COP(=O)([O-])[O-])c2cc1C
- H2O [water]: CHEBI:15377; formula H2O, charge 0; SMILES O
- 2 x H(+) [hydron]: CHEBI:15378; formula H, charge 1; SMILES [H+]
Reaction SMILES (left to right): *C([H])=O.CC1=C(C)C=C2C(=C1)NC1=C(NC(=O)NC1=O)N2C[C@H](O)[C@H](O)[C@H](O)COP(=O)([O-])[O-].O=O>>*C(=O)[O-].CC1=C(C)C=C2C(=C1)/N=C1/C(=O)[N-]C(=O)N=C1N2C[C@H](O)[C@H](O)[C@H](O)COP(=O)([O-])[O-].[H]O[H].[H+].[H+]
Status: approved, chemically balanced.
Gene Ontology function: GO:0047646 alkanal monooxygenase (FMN-linked) activity
Cross-references: MetaCyc ALKANAL-MONOOXYGENASE-FMN-LINKED-RXN; KEGG R03536

Enzymes curated in Swiss-Prot (19 proteins, 8 organisms):
- Photobacterium leiognathi: luxA, Alkanal monooxygenase alpha chain (P09140; by similarity); luxB, Alkanal monooxygenase beta chain (P09141; by similarity); luxA, Alkanal monooxygenase alpha chain (P29238; experimental; PMID:1915359); luxB, Alkanal monooxygenase beta chain (P29239; experimental; PMID:1915359)
- Photobacterium phosphoreum: luxB, Alkanal monooxygenase beta chain (P12744; experimental; PMID:2018544); luxA, Alkanal monooxygenase alpha chain (P24113; experimental; PMID:2018544)
- Photorhabdus luminescens (Xenorhabdus luminescens): luxA, Alkanal monooxygenase alpha chain (P19839; experimental; PMID:2204626); luxB, Alkanal monooxygenase beta chain (P19840; experimental; PMID:2204626); luxA, Alkanal monooxygenase alpha chain (P23146; experimental; PMID:1995589); luxB, Alkanal monooxygenase beta chain (P23147; experimental; PMID:1995589)
- Aliivibrio fischeri (Vibrio fischeri): luxA, Alkanal monooxygenase alpha chain (P19907; by similarity); luxB, Alkanal monooxygenase beta chain (P19908; by similarity)
- Kryptophanaron alfredi symbiont: luxA, Alkanal monooxygenase alpha chain (P18299; by similarity); luxB, Alkanal monooxygenase beta chain (P18300; by similarity)
- Photorhabdus laumondii subsp. laumondii (strain DSM 15139 / CIP 105565 / TT01) (Photorhabdus luminescens subsp. laumondii): luxB, Alkanal monooxygenase beta chain (Q7N574; by similarity); luxA, Alkanal monooxygenase alpha chain (Q7N575; by similarity)
- Vibrio cholerae: luxA, Alkanal monooxygenase alpha chain (P24114; by similarity)
- Vibrio harveyi (Beneckea harveyi): luxB, Alkanal monooxygenase beta chain (P07739; by similarity); luxA, Alkanal monooxygenase alpha chain (P07740; by similarity)

Literature: PMID:16593462, PMID:2204626, PMID:15023068, PMID:18264585, PMID:1995589, PMID:309549, PMID:16229475, PMID:15595854, PMID:1915359, PMID:2018544
